Transcription factor: NFYA (nuclear transcription factor Y subunit alpha)
Species: Homo sapiens
Database: TRRUST v2
Content: regulatory links found by sentence-based text mining and checked by hand

Activated targets (10):
- GADD45A (growth arrest and DNA damage inducible alpha): PMID 11525640, 11420680
- CBS (cystathionine beta-synthase): PMID 12427542
- SP3 (Sp3 transcription factor): PMID 16024108
- CYP2A6 (cytochrome P450 family 2 subfamily A member 6): PMID 15247629
- HOXB4 (homeobox B4): PMID 12791656
- CDKN1B (cyclin dependent kinase inhibitor 1B): PMID 15064717
- SOX18 (SRY-box transcription factor 18): PMID 18496767
- FXR2 (FMR1 autosomal homolog 2): PMID 16886907
- CCND2 (cyclin D2): PMID 9339900
- OGG1 (8-oxoguanine DNA glycosylase): PMID 14688259, 17989114

Targets, direction not stated (10):
- HBB (hemoglobin subunit beta): PMID 15833715
- DDIT3 (DNA damage inducible transcript 3): PMID 20023394
- STK11 (serine/threonine kinase 11): PMID 22412893
- HSPA5 (heat shock protein family A (Hsp70) member 5): PMID 22530004
- HOXB7 (homeobox B7): PMID 12697323
- SOX3 (SRY-box transcription factor 3): PMID 15656994, 19799567
- FAS (Fas cell surface death receptor): PMID 9261184
- LPIN1 (lipin 1): PMID 19553673
- GFI1B (growth factor independent 1B transcriptional repressor): PMID 19965638
- ABCB1 (ATP binding cassette subfamily B member 1): PMID 18234965, 22154511
